oligomycin A
Mus musculus, Comparative Toxicogenomics Database, MeSH C031004

Interactions in context:
- oligomycin A inhibits the reaction [bisphenol A results in increased expression of BCL2 protein] (PMID 24909818)
- oligomycin A inhibits the reaction [bisphenol A results in increased expression of CCNA2 protein] (PMID 24909818)
- oligomycin A inhibits the reaction [bisphenol A results in increased expression of CCNB1 protein] (PMID 24909818)
- [bisphenol A co-treated with oligomycin A] results in decreased expression of CCND1 protein (PMID 24909818)
- [bisphenol A co-treated with oligomycin A] results in decreased expression of CCNE1 protein (PMID 24909818)

Effects on cell and tissue processes:
- oligomycin A affects ATP metabolic process, in Pulmonary Alveoli, Macrophages, Cells, Cultured (PMID 34170461)
- [oligomycin A affects ATP metabolic process] which results in decreased abundance of Adenosine Triphosphate, in Pulmonary Alveoli, Macrophages, Cells, Cultured (PMID 34170461)
- oligomycin A inhibits the reaction [bisphenol A results in increased cell population proliferation], in Sertoli Cells, Cell Line (PMID 24909818)
- oligomycin A results in increased necrotic cell death, in Pulmonary Alveoli, Macrophages, Cells, Cultured (PMID 34170461)
- alexidine inhibits the reaction [oligomycin A results in increased negative regulation of ATP biosynthetic process], in Myocytes, Cardiac, Cell Line (PMID 28942281)
- Antimycin A inhibits the reaction [oligomycin A results in increased negative regulation of ATP biosynthetic process], in Myocytes, Cardiac, Cell Line (PMID 28942281)
- Auranofin inhibits the reaction [oligomycin A results in increased negative regulation of ATP biosynthetic process], in Myocytes, Cardiac, Cell Line (PMID 28942281)
- Benzethonium inhibits the reaction [oligomycin A results in increased negative regulation of ATP biosynthetic process], in Myocytes, Cardiac, Cell Line (PMID 28942281)
- Chlorhexidine inhibits the reaction [oligomycin A results in increased negative regulation of ATP biosynthetic process], in Myocytes, Cardiac, Cell Line (PMID 28942281)
- Cladribine inhibits the reaction [oligomycin A results in increased negative regulation of ATP biosynthetic process], in Myocytes, Cardiac, Cell Line (PMID 28942281)
- clofilium inhibits the reaction [oligomycin A results in increased negative regulation of ATP biosynthetic process], in Myocytes, Cardiac, Cell Line (PMID 28942281)
- Dequalinium inhibits the reaction [oligomycin A results in increased negative regulation of ATP biosynthetic process], in Myocytes, Cardiac, Cell Line (PMID 28942281)
- Epirubicin inhibits the reaction [oligomycin A results in increased negative regulation of ATP biosynthetic process], in Myocytes, Cardiac, Cell Line (PMID 28942281)
- Hexachlorophene inhibits the reaction [oligomycin A results in increased negative regulation of ATP biosynthetic process], in Myocytes, Cardiac, Cell Line (PMID 28942281)
- methylbenzethonium chloride inhibits the reaction [oligomycin A results in increased negative regulation of ATP biosynthetic process], in Myocytes, Cardiac, Cell Line (PMID 28942281)
- Monensin inhibits the reaction [oligomycin A results in increased negative regulation of ATP biosynthetic process], in Myocytes, Cardiac, Cell Line (PMID 28942281)
- Niclosamide inhibits the reaction [oligomycin A results in increased negative regulation of ATP biosynthetic process], in Myocytes, Cardiac, Cell Line (PMID 28942281)
- Nisoldipine inhibits the reaction [oligomycin A results in increased negative regulation of ATP biosynthetic process], in Myocytes, Cardiac, Cell Line (PMID 28942281)
- nitazoxanide inhibits the reaction [oligomycin A results in increased negative regulation of ATP biosynthetic process], in Myocytes, Cardiac, Cell Line (PMID 28942281)
- [oligomycin A co-treated with Deoxyglucose] results in increased negative regulation of ATP biosynthetic process, in Myocytes, Cardiac, Cell Line (PMID 28942281)
- [[oligomycin A co-treated with Deoxyglucose] results in increased negative regulation of ATP biosynthetic process] which results in decreased abundance of Adenosine Triphosphate, in Myocytes, Cardiac, Cell Line, Mitochondria (PMID 28942281)
- [[oligomycin A co-treated with Deoxyglucose] results in increased negative regulation of ATP biosynthetic process] which results in decreased abundance of Adenosine Triphosphate, in Myocytes, Cardiac, Cell Line, Cytosol (PMID 28942281)
- oligomycin A results in increased negative regulation of ATP biosynthetic process, in Myocytes, Cardiac, Cell Line (PMID 28942281)
- Pentamidine inhibits the reaction [oligomycin A results in increased negative regulation of ATP biosynthetic process], in Myocytes, Cardiac, Cell Line (PMID 28942281)
- pinaverium inhibits the reaction [oligomycin A results in increased negative regulation of ATP biosynthetic process], in Myocytes, Cardiac, Cell Line (PMID 28942281)
- Proguanil inhibits the reaction [oligomycin A results in increased negative regulation of ATP biosynthetic process], in Myocytes, Cardiac, Cell Line (PMID 28942281)
- thonzonium bromide inhibits the reaction [oligomycin A results in increased negative regulation of ATP biosynthetic process], in Myocytes, Cardiac, Cell Line (PMID 28942281)
- oligomycin A results in decreased P-type sodium:potassium-exchanging transporter activity, in Pulmonary Alveoli, Macrophages, Cells, Cultured (PMID 34170461)
